One subsystem of OptFlux repository model Arabidopsis_core_model, a genome-scale metabolic model of Arabidopsis thaliana: 1 reaction and 3 genes.

- Dihydrolipoamide + NAD+ → H+, proton + Lipoamide + NADH in the mitochondrion. DHL dehydrogenase (EC 1.8.1.4), encoded by 2*(mtLPD1 [AT1G48030] or mtLPD2 [AT3G17240]).

Genes: 2*, mtLPD1, mtLPD2

Subsystem: pyruvate decarboxylation, tricarboxylic acid cycle